Organism: Homo sapiens

Receptors in cell-cell communication lists:
- RXFP1 (Relaxin receptor 1): listed by ConnectomeDB2025; PMID 24014093

Ligand: C1QTNF8
Protein name: Complement C1q tumor necrosis factor-related protein 8